KCNH3: pathway-derived functional interactions
Reactome functional interaction network. Organism: Homo sapiens.

- KCNH3 is functionally linked, without direction, to [same complex] KCNAB1, KCNAB2, KCNAB3.